Reaction catalysed:
- N(4)-(alpha-D-Man-(1->2)-alpha-D-Man-(1->2)-alpha-D-Man-(1->3)-[alpha-D-Man-(1->3)-[alpha-D-Man-(1->2)-alpha-D-Man-(1->6)]-alpha-D-Man-(1->6)]-beta-D-Man-(1->4)-beta-D-GlcNAc-(1->4)-beta-D-GlcNAc)-L-asparaginyl-[protein] (N-glucan mannose isomer 8A1,2,3B1,3) + H2O = N(4)-(alpha-D-Man-(1->2)-alpha-D-Man-(1->2)-alpha-D-Man-(1->3)-[alpha-D-Man-(1->3)-[alpha-D-Man-(1->6)]-alpha-D-Man-(1->6)]-beta-D-Man-(1->4)-beta-D-GlcNAc-(1->4)-beta-D-GlcNAc)-L-asparaginyl-[protein] (N-glucan mannose isomer 7A1,2,3B3) + beta-D-mannose
Rhea reactions: N(4)-(alpha-D-Man-(1->2)-alpha-D-Man-(1->2)-alpha-D-Man-(1->3)-[alpha-D-Man-(1->3)-[alpha-D-Man-(1->2)-alpha-D-Man-(1->6)]-alpha-D-Man-(1->6)]-beta-D-Man-(1->4)-beta-D-GlcNAc-(1->4)-beta-D-GlcNAc)-L-asparaginyl-[protein] (N-glucan mannose isomer 8A1,2,3B1,3) + H2O = N(4)-(alpha-D-Man-(1->2)-alpha-D-Man-(1->2)-alpha-D-Man-(1->3)-[alpha-D-Man-(1->3)-[alpha-D-Man-(1->6)]-alpha-D-Man-(1->6)]-beta-D-Man-(1->4)-beta-D-GlcNAc-(1->4)-beta-D-GlcNAc)-L-asparaginyl-[protein] (N-glucan mannose isomer 7A1,2,3B3) + beta-D-mannose (RHEA:56044)
Cofactors recorded on its proteins: Ca(2+) (1)
Pathways recorded on its proteins:
- Protein modification; protein glycosylation (1)

Swiss-Prot proteins (1 in 1 organisms):
- Saccharomyces cerevisiae (strain ATCC 204508 / S288c) (Baker's yeast): MNL1 (P38888)

This is EC 3.2.1.210, endoplasmic reticulum Man8GlcNAc2 1,2-alpha-mannosidase.
Class: Hydrolases (EC 3.-.-.-) > Glycosylases (EC 3.2.-.-) > Glycosidases, i.e. enzymes hydrolyzing O- and S-glycosyl compounds (EC 3.2.1.-)
Comments:
- In yeast this activity is catalyzed by a dedicated enzyme that processes unfolded protein-bound Man8GlcNAc2 N-glycans within the endoplasmic reticulum to Man7GlcNAc2.
- The exposed alpha-1,6-linked mannose residue in the product enables the recognition by the YOS9 lectin, targeting the proteins for degradation.
- In mammalian cells this activity is part of the regular processing of N-glycosylated proteins, and is not associated with protein degradation.
- It is carried out by EC 3.2.1.113.
- The names of the isomers listed here are based on a nomenclature system proposed by Prien et al.
